Double C2-like domain-containing protein beta (gene DOC2B, UniProt Q14184, HMDBP07654, locus 17p13.3); also called Doc2-beta

Organism: Homo sapiens
Location: Cell membrane; Cytoplasm; Peripheral membrane protein; Cytoplasmic granule
General function: Involved in transporter activity
Specific function: Calcium sensor which positively regulates SNARE- dependent fusion of vesicles with membranes. Binds phospholipids in a calcium-dependent manner and may act at the priming stage of fusion by modifying membrane curvature to stimulate fusion. Involved in calcium-triggered exocytosis in chromaffin cells and calcium-dependent spontaneous release of neurotransmitter in absence of action potentials in neuronal cells. Involved both in glucose-stimulated insulin secretion in pancreatic cells and insulin-dependent GLUT4 transport to the plasma membrane in adipocytes
Domains: C2 (PF00168)

Associated metabolites:
Calcium

Gene Ontology:
Component: synaptic vesicle; clathrin-coated vesicle; coated vesicle; cell part; organelle; cytoplasmic membrane-bounded vesicle; cytoplasmic vesicle; vesicle; membrane
Function: transporter activity
Process: transport; establishment of localization

References:
PMID 8554557, PMID 9804756, PMID 17548353